Regulon: KdgR regulon
Organism: Photobacterium profundum SS9
Source: RegPrecise 3
Regulator type: Transcription factor
Regulation mode: repressor (activator)
Size: 15 genes in 6 operons
Method: comparative genomics reconstruction; positions are relative to the first gene's start codon
Biological process: Pectin and polygalacturonate utlization
Effector: 2-keto-3-deoxygluconate
Regulator family: IclR
Regulator locus tag: PBPRB1738
Regulog: KdgR - Vibrionales

Regulated operons:
- kdgM-pelX. Sites: AATTAAAACGCCGTTTCAATG at -122 (score 5.6); AATTAAAACGGCGTTTTAAAA at -32 (score 5.8). Genes: kdgM (PBPRB1726): Oligogalacturonate-specific porin protein KdgM; pelX (PBPRB1725): Exopolygalacturonate lyase (EC 4.2.2.9).
- kdgR. Sites: TTTTGAAATAACGTTTTAAAA at -158 (score 5.7); TTTTGAAAAGGCTTTTTAAAA at -85 (score 5.6). Genes: kdgR (PBPRB1738): 2-keto-3-deoxygluconate regulator KdgR.
- kdgK-eda. Site: TTATGAACCGATGTTTTATTT at -81 (score 5.4). Genes: kdgK (PBPRB1733): 2-dehydro-3-deoxygluconate kinase (EC 2.7.1.45); eda (PBPRB1732): 2-dehydro-3-deoxyphosphogluconate aldolase (EC 4.1.2.14).
- kduI-oglP-oglQ-oglM. Site: TTTTGAAACGATGTATCAATA at -124 (score 5.4). Genes: kduI (PBPRB1731): 4-deoxy-L-threo-5-hexosulose-uronate ketol-isomerase (EC 5.3.1.17); oglP (PBPRB1730): predicted oligogalacturonate TRAP transporter, substrate-binding subunit; oglQ (PBPRB1729): predicted oligogalacturonate TRAP transporter, small transmembrane subunit; oglM (PBPRB1728): predicted oligogalacturonate TRAP transporter, large transmembrane subunit.
- kduD-ygjV-kdgF-spiX. Sites: TTTTAAAAAGCCTTTTCAAAA at -194 (score 5.6); TTTTAAAACGTTATTTCAAAA at -121 (score 5.8). Genes: kduD (PBPRB1737): 2-deoxy-D-gluconate 3-dehydrogenase (EC 1.1.1.125); ygjV (PBPRB1736): Permease of the major facilitator superfamily; kdgF (PBPRB1735): Putative pectin degradation protein; spiX (PBPRB1734): predicted 4-deoxy-L-threo-5-hexosulose-uronate ketol-isomerase (EC 5.3.1.17).
- togX1-ogl. Sites: AAATGAACCGTTGTTTCGATT at -149 (score 5.5); AATTAAAACGGCGTTTCGAGG at -85 (score 5.3). Genes: togX1 (PBPRB1723): predicted oligogalacturonate transporter; ogl (PBPRB1722): Oligogalacturonate lyase (EC 4.2.2.6).
